CXCL2: innate immunity interactions
Curated in InnateDB. Organism: Homo sapiens.

- KLF6 physically associates with CXCL2 promoter (physical association; CXCL2 DNA). chromatin immunoprecipitation assay, epithelial cell, colorectal cancer cell line, PMID 24634218
- RELA physically associates with CXCL2 promoter (physical association; CXCL2 DNA). chromatin immunoprecipitation assay, epithelial cell, colorectal cancer cell line, PMID 24634218